3,3',5'-triiodo-L-thyronine sulfate + iodide + A + H(+) = L-thyroxine sulfate + AH2
Rhea reaction RHEA:83835

Left side:
- 3,3',5'-triiodo-L-thyronine sulfate [3,3',5'-triiodo-L-thyronine sulfate(1−)]: CHEBI:176513; formula C15H11I3NO7S, charge -1; SMILES [NH3+][C@@H](Cc1ccc(Oc2cc(I)c(OS(=O)(=O)[O-])c(I)c2)c(I)c1)C(=O)[O-]
- iodide: CHEBI:16382; formula I, charge -1; SMILES [I-]
- A [hydrogen acceptor]: CHEBI:13193; formula R, charge 0; SMILES *
- H(+) [hydron]: CHEBI:15378; formula H, charge 1; SMILES [H+]
Right side:
- L-thyroxine sulfate [L-thyroxine sulfate(1−)]: CHEBI:176512; formula C15H10I4NO7S, charge -1; SMILES [NH3+][C@@H](Cc1cc(I)c(Oc2cc(I)c(OS(=O)(=O)[O-])c(I)c2)c(I)c1)C(=O)[O-]
- AH2 [hydrogen donor]: CHEBI:17499; formula H2R, charge 0; SMILES [H]*[H]
Reaction SMILES (left to right): [NH3+][C@@H](CC1=CC=C(OC2=CC(I)=C(OS(=O)(=O)[O-])C(I)=C2)C(I)=C1)C(=O)[O-].[I-].*.[H+]>>[NH3+][C@@H](CC1=CC(I)=C(OC2=CC(I)=C(OS(=O)(=O)[O-])C(I)=C2)C(I)=C1)C(=O)[O-].[H]*[H]
Status: approved, chemically balanced.

Enzymes curated in Swiss-Prot (10 proteins, 10 organisms):
- Rattus norvegicus (Rat): Dio1, Type I iodothyronine deiodinase (P24389; physiological direction right-to-left; experimental; PMID:4006868)
- Canis lupus familiaris (Dog) (Canis familiaris): DIO1, Type I iodothyronine deiodinase (P49894; physiological direction right-to-left; by similarity)
- Felis catus (Cat) (Felis silvestris catus): DIO1, Type I iodothyronine deiodinase (Q6V915; physiological direction right-to-left; by similarity)
- Gallus gallus (Chicken): DIO1, Type I iodothyronine deiodinase (O42411; physiological direction right-to-left; by similarity)
- Homo sapiens (Human): DIO1, Type I iodothyronine deiodinase (P49895; physiological direction right-to-left; by similarity)
- Mus musculus (Mouse): Dio1, Type I iodothyronine deiodinase (Q61153; physiological direction right-to-left; by similarity)
- Oryctolagus cuniculus (Rabbit): DIO1, Type I iodothyronine deiodinase (A4GT88; physiological direction right-to-left; by similarity)
- Suncus murinus (Asian house shrew) (Musk shrew): DIO1, Type I iodothyronine deiodinase (Q95N00; physiological direction right-to-left; by similarity)
- Sus scrofa (Pig): DIO1, Type I iodothyronine deiodinase (Q6QN13; physiological direction right-to-left; by similarity)
- Xenopus laevis (African clawed frog): dio1, Type I iodothyronine deiodinase (Q2QEI3; physiological direction right-to-left; by similarity)

Literature: PMID:4006868
